PMID:11032882-KRC
GO-CAM causal activity model. Organism: Mus musculus.
Gene products: Mal

Activities:
1. activity of Mal [direct assay, immunocytochemistry: PMID 11032882]
   occurs in: apical plasma membrane [PMID 11032882]; epithelial cell of stomach [PMID 11032882]

2. activity of Mal [direct assay: PMID 11032882]
   occurs in: apical plasma membrane [PMID 11032882]; kidney tubule cell [PMID 11032882]

3. activity of Mal [mutant phenotype, over expression analysis: PMID 11032882]
   part of: myelination (occurs in optic nerve) [PMID 11032882]